Reaction: 3 PMF (MNXM01) [side 1] + 2 ubiquinone-6 (MNXM1371361) [side 2] + 4 Ferrocytochrome (MNXM5750) [side 2] = 3 PMF (MNXM01) [side 2] + 2 ubiquinol-6 (MNXM5319) [side 2] + 4 Ferricytochrome c (MNXM731967) [side 2]
Not balanced or not checked. Transport between compartments.

The same reaction in each source database:
- BiGG: 1.5 H+ [cytosol] + 2 Ferrocytochrome c C42H53FeN8O6S2 [mitochondrion] + Ubiquinone 6 C39H58O4 [mitochondrion] = 2 Ferricytochrome c C42H52FeN8O6S2 [mitochondrion] + 1.5 H+ [mitochondrion] + Ubiquinol 6 C39H60O4 [mitochondrion]

Names: Ubiquinol 6 cytochrome c reductase

Source identifiers: BiGG CYOR_u6m
MetaNetX MNXR96978
